Caption: Invariant natural killer T (iNKT) cell-mediated immune surveillance of blood cancer and counteractive evasion strategies utilized by blood cancer cells. (Left) iNKT cells recognize glycolipid antigens presented on CD1d, commonly expressed by blood tumor cells. Recognition of glycolipid:CD1d complex via the invariant T cell receptor (TcR) leads to a cascade of events: the production of immunomodulatory cytokines such as interleukin-2 (IL-2), interferon-γ (IFNγ), tumor necrosis factor-α (TNFα), and granulocyte-macrophage colony-stimulating factor (GM-CSF), release of cytolytic mediators such as perforin/granzyme, activation of antigen-presenting cells (APCs) such as dendritic cells (DCs) and IL-12 production, as well as the rapid transactivation of NK cells and T cells. iNKT cells can also recognize tumor and degranulate in a CD1d-independent manner via Natural Killer Group 2D (NKG2D) receptors. (Right) In turn, tumor cells can evade recognition and killing by downregulating CD1d, NKG2D-L, TNF-related apoptosis-inducing ligand (TRAIL-L) and FAS/CD95. In addition, certain blood tumors can disrupt death signaling pathways to avoid killing. Some blood tumors express aberrant levels of glycolipids or shed soluble glycolipids and NKG2D-L which in turn dysregulate normal signaling pathway in iNKT cells. Blood tumors cells can also skew the production of Th2 cytokines (IL-4 and IL-13) in iNKT cells. IL-4 is associated with the activation of regulatory T cells (Treg) which are involved in dampening of antitumor responses. Dysfunction of iNKT cells have also been associated with tumor-associated macrophages (TAMs) and their ability to induce hypoxia in the tumor microenvironment.
Paper: Invariant Natural Killer T Cells in Immune Regulation of Blood Cancers: Harnessing Their Potential in Immunotherapies. Pui Yeng Lam, et al. Front Immunol. 2017;8:1355. PMC5660073, Figure 1
Pathway figure: Invariant natural killer T (iNKT) cell-mediated immune surveillance of blood cancer and counteractive evasion strategies utilized by blood cancer cells
